Reaction: L-threo-3-phenylserine benzaldehyde-lyase (glycine-forming)
KEGG reaction R01766

Equation
L-threo-3-Phenylserine <=> Glycine + Benzaldehyde

Compounds
* Glycine (C00037, C2H5NO2)
* Benzaldehyde (C00261, C7H6O)
* L-threo-3-Phenylserine (C03290, C9H11NO3)

Substrate-product pairs
* Glycine / L-threo-3-Phenylserine (RC00312)
* Benzaldehyde / L-threo-3-Phenylserine (RC00596)

Enzymes
* phenylserine aldolase (EC 4.1.2.26)

Cross-references
* RHEA: 21715
